Organism: Streptomyces rimosus

Member: Oxytetracycline polyketide synthase acyl carrier protein, UniProt P43677
  Function: Acyl carrier protein.
Member: Oxytetracycline polyketide putative beta-ketoacyl synthase 1, UniProt P43678
Member: Anhydrotetracycline monooxygenase, gene otcC, UniProt Q58PK7, EC 1.14.13.38
  anhydrotetracycline + NADPH + O2 + H(+) = 5a,11a-dehydrotetracycline + NADP(+) + H2O [RHEA:11976] PMID:16148009
  Cofactors: FAD
  Evidence for the pathway: experimental (PMID:16148009)
Member: 6-methylpretetramide 4-monooxygenase, gene oxyE, UniProt Q3S8R0, EC 1.14.13.232
  6-methylpretetramide + NADPH + O2 + 2 H(+) = 4-hydroxy-6-methylpretetramide + NADP(+) + H2O [RHEA:50008] PMID:19472250
  Cofactors: FAD
  Evidence for the pathway: curator inference (PMID:18422316)
Member: 6-methylpretetramide 4-monooxygenase, gene oxyL, UniProt Q3S8Q4, EC 1.14.13.232, 1.14.13.233
  6-methylpretetramide + NADPH + O2 + 2 H(+) = 4-hydroxy-6-methylpretetramide + NADP(+) + H2O [RHEA:50008] PMID:18422316
  4-hydroxy-6-methylpretetramide + NADPH + O2 = 4-dedimethylamino-4-oxo-anhydrotetracycline + NADP(+) + H2O [RHEA:50356] PMID:18422316
  Cofactors: FAD
  Evidence for the pathway: curator inference (PMID:18422316)
Member: 4-dedimethylamino-4-oxo-anhydrotetracycline transaminase OxyQ, gene oxyQ, UniProt Q3S8P9, EC 2.6.1.-
  Cofactors: pyridoxal 5'-phosphate
  Function: Involved in the biosynthesis of the tetracycline antibiotic, oxytetracycline. Catalyzes the conversion of 4-dedimethylamino-4-oxoanhydrotetracycline to yield 4-amino-4-de(dimethylamino)anhydrotetracycline (4-amino-ATC).
  Evidence for the pathway: curator inference (PMID:18422316)
Member: N,N-dimethyltransferase OxyT, gene oxyT, UniProt Q3S8P6, EC 2.1.1.335
  4-amino-4-dedimethylamino-anhydrotetracycline + S-adenosyl-L-methionine = 4-methylamino-4-dedimethylamino-anhydrotetracycline + S-adenosyl-L-homocysteine + H(+) [RHEA:50764] PMID:18422316
  4-methylamino-4-dedimethylamino-anhydrotetracycline + S-adenosyl-L-methionine = anhydrotetracycline + S-adenosyl-L-homocysteine + H(+) [RHEA:50768] PMID:18422316
  Evidence for the pathway: curator inference (PMID:18422316)

Pathway: oxytetracycline biosynthesis (antibiotic biosynthesis) in Streptomyces rimosus.
